ZNF385A (zinc finger protein 385A)
Signalling relations curated in SPIKE. Organism: Homo sapiens.

- Interacts with: UBE2E3 (Y2H) [PMID 19690564]; UBE2D1 (Y2H) [PMID 19690564]; ZMYND10 (Y2H) [PMID 19690564]; UBE2D3 (Y2H) [PMID 19690564]; UBE2D2 (Y2H) [PMID 19690564]; UBE2E1 (Y2H) [PMID 19690564]; UBE2D4 (Y2H) [PMID 19690564]